Type: protein
Organism: Homo sapiens

Targets:
1. [this protein] down-regulates the activity of RIMS1 by binding. PMID 11988172
2. [this protein] down-regulates the activity of RIMS2 by binding. PMID 11988172
3. [this protein] down-regulates the activity of RIMS3 by binding. PMID 11988172

Regulator: RIMBP3C
Identifier: A6NJZ7
Protein name: RIMS-binding protein 3C